Curated chemical-gene interactions, Comparative Toxicogenomics Database
Organism: organism not stated

The compound results in decreased activity of protein:
- MMP14 (PMID 11172680)

Interactions in context:
- the compound inhibits the reaction [MMP14 protein results in increased metabolism of and results in increased activity of MMP2 protein] (PMID 11172680)

Compound: tetracycline CMT-3 (MeSH C117155)
